Ortholog: P-type Cu2+ transporter
KEGG ortholog K01533
Symbol: copB
EC: 7.2.2.9

[Functional classification]
* KEGG Orthology (KO) > Not Included in Pathway or Brite > Unclassified: metabolism > Enzymes with EC numbers
* Enzymes > 7. Translocases > 7.2  Catalysing the translocation of inorganic cations > 7.2.2  Linked to the hydrolysis of a nucleoside triphosphate > 7.2.2.9  P-type Cu2+ transporter

[Genes in model organisms]
* Pseudomonas aeruginosa PAO1: PA1549
* Synechocystis sp. PCC 6803: cation-transporting ATPase

[Cross-references]
* COG: COG2217
* GO: 0004008
* TC: 3.A.3.5 3.A.3.27

[References]
* Mana-Capelli S et al. Archaeoglobus fulgidus CopB is a thermophilic Cu2+-ATPase: functional role of its histidine-rich-N-terminal metal binding domain. J Biol Chem 278:40534-41 (2003) doi:10.1074/jbc.M306907200
